Dagla, diacylglycerol lipase, alpha (Mus musculus)

Lipid-related gene in the LIPID MAPS Proteome Database (LMP002447). Gene ID 269060. UniProt Q6WQJ1.

Synonyms: Nsddr
Map Location: 19 A 19
GO function: hydrolase activity (IEA)
GO process: arachidonic acid metabolic process (IMP); diacylglycerol catabolic process (IEA); endocannabinoid signaling pathway (IMP); neuroblast proliferation (IMP); neurogenesis (IMP); neurotransmitter biosynthetic process (IMP)
GO component: varicosity (IDA)
Domains: Alpha/Beta hydrolase fold; Fungal lipase-like domain